Organism: Homo sapiens

## Function
Target-derived survival factor for peripheral sensory sympathetic neurons.

Enzyme or complex: NTF4 homodimer complex (Neurotrophin-4, NTF4, UniProt P34130)